Ligand: COL9A1
Organism: Homo sapiens
Protein name: Collagen alpha-1(IX) chain

Receptors in cell-cell communication lists:
1. MAG (Myelin-associated glycoprotein): listed by Baccin 2019 (via LIANA), CellTalkDB, Cellinker (via LIANA), EMBRACE (via LIANA), LIANA consensus, LRdb, NicheNet v2, OmniPath ligrecextra, Ramilowski 2015, connectomeDB2020, iTALK; secreted ligand; literature supported; PMID 26198319, 32196115, 2446864
2. ITGA10+ITGB1: listed by CellChatDB (via LIANA), CellChatDB v2, CellPhoneDB (via LIANA), ICELLNET (via LIANA), LIANA consensus, OmniPath ligrecextra; COLLAGEN signalling; ecm-receptor; KEGG: hsa04512; PMID 15147720, 21421911, 16988024, 26857815
3. ITGA11+ITGB1: listed by CellChatDB (via LIANA), CellChatDB v2, CellPhoneDB (via LIANA), ICELLNET (via LIANA), LIANA consensus, OmniPath ligrecextra; COLLAGEN signalling; ecm-receptor; KEGG: hsa04512; PMID 15147720, 21421911, 16988024, 26857815
4. ITGA2+ITGB1: listed by CellChatDB (via LIANA), CellChatDB v2, CellPhoneDB (via LIANA), ICELLNET (via LIANA), LIANA consensus, OmniPath ligrecextra; COLLAGEN signalling; ecm-receptor; KEGG: hsa04512; PMID 15147720, 21421911, 16988024, 26857815
5. ITGA1+ITGB1: listed by CellChatDB (via LIANA), CellChatDB v2, CellPhoneDB (via LIANA), ICELLNET (via LIANA), LIANA consensus; COLLAGEN signalling; ecm-receptor; KEGG: hsa04512
6. CD44 (CD44 antigen): listed by CellChatDB (via LIANA), CellChatDB v2, LIANA consensus, OmniPath ligrecextra; COLLAGEN signalling; ecm-receptor; KEGG: hsa04512
7. GP6 (Platelet glycoprotein VI): listed by CellChatDB (via LIANA), CellChatDB v2, LIANA consensus, OmniPath ligrecextra; COLLAGEN signalling; ecm-receptor; KEGG: hsa04512
8. ITGA3+ITGB1: listed by CellChatDB (via LIANA), CellChatDB v2, LIANA consensus, OmniPath ligrecextra; COLLAGEN signalling; ecm-receptor; KEGG: hsa04512
9. ITGA9+ITGB1: listed by CellChatDB (via LIANA), CellChatDB v2, LIANA consensus, OmniPath ligrecextra; COLLAGEN signalling; ecm-receptor; KEGG: hsa04512
10. ITGAV+ITGB8: listed by CellChatDB (via LIANA), CellChatDB v2, LIANA consensus, OmniPath ligrecextra; COLLAGEN signalling; ecm-receptor; KEGG: hsa04512
11. ITGB1 (Integrin beta-1): listed by CellTalkDB, LRdb, NicheNet v2, OmniPath ligrecextra; PMID 32196115
12. SDC1 (Syndecan-1): listed by CellChatDB (via LIANA), CellChatDB v2, LIANA consensus, OmniPath ligrecextra; COLLAGEN signalling; ecm-receptor; KEGG: hsa04512
13. SDC4 (Syndecan-4): listed by CellChatDB (via LIANA), CellChatDB v2, OmniPath ligrecextra; COLLAGEN signalling; ecm-receptor; KEGG: hsa04512
14. ITGB1+ITGA1: listed by CellPhoneDB v5, ICELLNET v2; Adhesion by Collagen/Integrin; adhesion-adhesion; ECM interaction: COL; PMID 15147720, 26857815, 16988024, 21421911
15. ITGB1+ITGA10: listed by CellPhoneDB v5, ICELLNET v2; Adhesion by Collagen/Integrin; adhesion-adhesion; ECM interaction: COL; PMID 15147720, 26857815, 16988024, 21421911
16. ITGB1+ITGA11: listed by CellPhoneDB v5, ICELLNET v2; Adhesion by Collagen/Integrin; adhesion-adhesion; ECM interaction: COL; PMID 15147720, 26857815, 16988024, 21421911
17. ITGB1+ITGA2: listed by CellPhoneDB v5, ICELLNET v2; Adhesion by Collagen/Integrin; adhesion-adhesion; ECM interaction: COL; PMID 15147720, 26857815, 16988024, 21421911
18. ITGA1 (Integrin alpha-1): listed by NicheNet v2
19. ITGA10 (Integrin alpha-10): listed by NicheNet v2
20. ITGA11 (Integrin alpha-11): listed by NicheNet v2
21. ITGA2 (Integrin alpha-2): listed by NicheNet v2